Target: PAPPA2
Organism: Homo sapiens
Identifier: Q9BXP8
Protein name: Pappalysin-2

Regulation collected from pathway and interaction resources:
E2F4 (Transcription factor E2F4) regulates transcription of PAPPA2 [HTRIdb; PMID 17531812]
Binding partners, no direction known: ATF7IP [HPRD, SPIKE; PMID 15231748]; SMAD4 [HPRD, SPIKE; PMID 15231748]

Intercellular roles and location: ecm, ecm regulator, intracellular, secreted, transmembrane, transmembrane predicted